Regulon: YisR regulon
Species: Anoxybacillus flavithermus WK1
Database: RegPrecise 3
Biological process: Metabolite transport
Regulator family: AraC
Regulator locus tag: Aflv_2193
Regulog: YisR - Bacillales
Regulator type: Transcription factor
Regulation mode: activator
Size: 1 genes in 1 operons
Method: comparative genomics reconstruction; positions are relative to the first gene's start codon

Regulated operons:
- yisQ. Site: TTAAGTCGGAAATGTACAAA at -101 (score 6.3). Genes: yisQ (Aflv_2194): Na+-driven multidrug efflux pump, MATE family.
